hexanoyl-CoA + 3 malonyl-CoA + 3 H(+) = 2,4,6-trihydroxyphenylhexan-1-one + 3 CO2 + 4 CoA
Rhea reaction RHEA:64352

Left side:
- hexanoyl-CoA [hexanoyl-CoA(4−)]: CHEBI:62620; formula C27H42N7O17P3S, charge -4; SMILES CCCCCC(=O)SCCNC(=O)CCNC(=O)[C@H](O)C(C)(C)COP(=O)([O-])OP(=O)([O-])OC[C@H]1O[C@@H](n2cnc3c(N)ncnc32)[C@H](O)[C@@H]1OP(=O)([O-])[O-]
- 3 x malonyl-CoA [malonyl-CoA(5−)]: CHEBI:57384; formula C24H33N7O19P3S, charge -5; SMILES CC(C)(COP(=O)([O-])OP(=O)([O-])OC[C@H]1O[C@@H](n2cnc3c(N)ncnc32)[C@H](O)[C@@H]1OP(=O)([O-])[O-])[C@@H](O)C(=O)NCCC(=O)NCCSC(=O)CC(=O)[O-]
- 3 x H(+) [hydron]: CHEBI:15378; formula H, charge 1; SMILES [H+]
Right side:
- 2,4,6-trihydroxyphenylhexan-1-one: CHEBI:150865; formula C12H16O4, charge 0; SMILES CCCCCC(=O)c1c(O)cc(O)cc1O
- 3 x CO2 [carbon dioxide]: CHEBI:16526; formula CO2, charge 0; SMILES O=C=O
- 4 x CoA [coenzyme A(4−)]: CHEBI:57287; formula C21H32N7O16P3S, charge -4; SMILES CC(C)(COP(=O)([O-])OP(=O)([O-])OC[C@H]1O[C@@H](n2cnc3c(N)ncnc32)[C@H](O)[C@@H]1OP(=O)([O-])[O-])[C@@H](O)C(=O)NCCC(=O)NCCS
Reaction SMILES (left to right): CCCCCC(=O)SCCNC(=O)CCNC(=O)[C@H](O)C(C)(C)COP(=O)([O-])OP(=O)([O-])OC[C@H]1O[C@@H](N2C=NC3=C2N=CN=C3N)[C@H](O)[C@@H]1OP(=O)([O-])[O-].CC(C)(COP(=O)([O-])OP(=O)([O-])OC[C@H]1O[C@@H](N2C=NC3=C2N=CN=C3N)[C@H](O)[C@@H]1OP(=O)([O-])[O-])[C@@H](O)C(=O)NCCC(=O)NCCSC(=O)CC(=O)[O-].CC(C)(COP(=O)([O-])OP(=O)([O-])OC[C@H]1O[C@@H](N2C=NC3=C2N=CN=C3N)[C@H](O)[C@@H]1OP(=O)([O-])[O-])[C@@H](O)C(=O)NCCC(=O)NCCSC(=O)CC(=O)[O-].CC(C)(COP(=O)([O-])OP(=O)([O-])OC[C@H]1O[C@@H](N2C=NC3=C2N=CN=C3N)[C@H](O)[C@@H]1OP(=O)([O-])[O-])[C@@H](O)C(=O)NCCC(=O)NCCSC(=O)CC(=O)[O-].[H+].[H+].[H+]>>CCCCCC(=O)C1=C(O)C=C(O)C=C1O.O=C=O.O=C=O.O=C=O.CC(C)(COP(=O)([O-])OP(=O)([O-])OC[C@H]1O[C@@H](N2C=NC3=C2N=CN=C3N)[C@H](O)[C@@H]1OP(=O)([O-])[O-])[C@@H](O)C(=O)NCCC(=O)NCCS.CC(C)(COP(=O)([O-])OP(=O)([O-])OC[C@H]1O[C@@H](N2C=NC3=C2N=CN=C3N)[C@H](O)[C@@H]1OP(=O)([O-])[O-])[C@@H](O)C(=O)NCCC(=O)NCCS.CC(C)(COP(=O)([O-])OP(=O)([O-])OC[C@H]1O[C@@H](N2C=NC3=C2N=CN=C3N)[C@H](O)[C@@H]1OP(=O)([O-])[O-])[C@@H](O)C(=O)NCCC(=O)NCCS.CC(C)(COP(=O)([O-])OP(=O)([O-])OC[C@H]1O[C@@H](N2C=NC3=C2N=CN=C3N)[C@H](O)[C@@H]1OP(=O)([O-])[O-])[C@@H](O)C(=O)NCCC(=O)NCCS
Status: approved, chemically balanced.
Gene Ontology function: GO:0106265 THPH synthase activity

Enzymes curated in Swiss-Prot (1 proteins, 1 organisms):
- Dictyostelium discoideum (Social amoeba): StlB, Polyketide synthase 37 (Q54FI3; physiological direction left-to-right; experimental; PMID:16906151)

Literature: PMID:16906151
